Protein: Epg5 (ectopic P-granules 5 autophagy tethering factor)
Species: Mus musculus
Database: PhosphoSitePlus regulatory sites
UniProt: Q80TA9

Modified sites with a known effect (1):
- K252 ubiquitylation: PEVTPFTkEQLKLLE | function: molecular association, regulation | process: autophagy, induced | protein binding: LC3A (disrupted) | PMID 30931944
